The TBC1D22B physical interactome
TBC1D22B Regulates ER‐to‐Golgi Trafficking via RAB1B Inactivation and Promotes Oncogenic Programs in Breast Cancer. Flavia Martino, et al. Adv Sci (Weinh). 2025 Nov;12(43). PMC12631847, F2

Pathway analysis of the TBC1D22B physical interactome. A) Venn diagram showing the overlap between the TBC1D22B proximity proteome and the physical (co‐ip) proteome. The overlap between the two proteomes was highly significant, p = 7.6×10−7 in a hypergeometric distribution assuming a conservative proteome of 5000 detectable species, performed online [https://systems.crump.ucla.edu/hypergeometric]. B) Pathway analysis of the TBC1D22B physical proteome. The analysis was performed using STRING (https://string‐db.org/),[ 18 ] with the following settings: active interaction sources, textmining, experiments, databases, co‐expression; minimum required interaction score, high confidence (0.7). Disconnected nodes and smaller networks were omitted. Relevant subnetworks are highlighted as obtained from the “analysis” function of STRING (with their FDRs in parentheses); the complete list of GO terms is provided in Table S4 (Supporting Information), sheet 4, obtained by Enrich (https://maayanlab.cloud/Enrichr/). The PPI enrichment p‐value of the network is <10−16

Text mining of the figure suggests these Homo sapiens genes: TAM, TH, MYOF, FERMT2, SNAR-E
